MNXR148083: L-erythro-4-hydroxyglutamate:2-oxoglutarate aminotransferase

Reaction: (4R)-4-hydroxy-2-oxoglutarate + L-glutamate = 2-oxoglutarate + (4S)-4-hydroxy-L-glutamate
Mass and charge balanced.
EC numbers: 2.6.1.1 (aspartate transaminase); 2.6.1.23 (4-hydroxyglutamate transaminase)

The same reaction in each source database:
- KEGG R05052 (L-erythro-4-hydroxyglutamate:2-oxoglutarate aminotransferase): L-erythro-4-Hydroxyglutamate + 2-Oxoglutarate <=> (4R)-4-Hydroxy-2-oxoglutarate + L-Glutamate
- MetaCyc 4-HYDROXYGLUTAMATE-AMINOTRANSFERASE-RXN: erythro-4-hydroxy-L-glutamate + 2-oxoglutarate <=> (4R)-4-hydroxy-2-oxoglutarate + L-glutamate
- Rhea 31235: (4S)-4-hydroxy-L-glutamate + 2-oxoglutarate = (4R)-4-hydroxy-2-oxoglutarate + L-glutamate
- ModelSEED rxn15507 (L-erythro-4-hydroxyglutamate:2-oxoglutarate aminotransferase; L-erythro-4-Hydroxyglutamate:2-oxoglutarate aminotransferase; R05052): 2-Oxoglutarate + L-erythro-4-Hydroxyglutamate = L-Glutamate + D-4-Hydroxy-2-oxoglutarate
- ModelSEED rxn32238 (L-erythro-4-Hydroxyglutamate:2-oxoglutarate aminotransferase; L-erythro-4-hydroxyglutamate:2-oxoglutarate aminotransferase; rxn863_x): 2-Oxoglutarate + L-erythro-4-Hydroxyglutamate = L-Glutamate + D-4-Hydroxy-2-oxoglutarate
- ModelSEED rxn32252 (L-erythro-4-Hydroxyglutamate:2-oxoglutarate aminotransferase; L-erythro-4-hydroxyglutamate:2-oxoglutarate aminotransferase; rxn863_p): 2-Oxoglutarate + L-erythro-4-Hydroxyglutamate = L-Glutamate + D-4-Hydroxy-2-oxoglutarate
- ModelSEED rxn32253 (L-erythro-4-Hydroxyglutamate:2-oxoglutarate aminotransferase; L-erythro-4-hydroxyglutamate:2-oxoglutarate aminotransferase; rxn863_m): 2-Oxoglutarate + L-erythro-4-Hydroxyglutamate = L-Glutamate + D-4-Hydroxy-2-oxoglutarate
